Curated model of A. baumannii AB0057 (BioModels MODEL2406250011): Others
Organism: Acinetobacter baumannii AB0057
4 reactions and 11 genes.

reaction | equation | compartment | EC | gene rule | PMID
Malonate decarboxylase | Malonate + H+ → acetate + CO2 | cytoplasm | 4.1.1.89 | g.1744.peg.880 and g.1744.peg.855 and g.1744.peg.514 and g.1744.peg.801 and g.1744.peg.669 and g.1744.peg.243 and g.1744.peg.44 | -
NADPH protein-disulfide oxidoreductase | NADP+ + Protein dithiol ⇌ H+ + NADPH + Protein disulfide | cytoplasm | - | g.1744.peg.2333 | -
Tricarballylate oxidase | Ubiquinone-8 + Tricarballylate → cis-Aconitate + Ubiquinol-8 | cytoplasm | - | g.1744.peg.3027 and g.1744.peg.3673 | -
Peptide-methionine thioredoxin-disulfide S-oxidoreductase | H2O + Peptide-L-methionine + Oxidized thioredoxin ⇌ Peptide-L-methionine (R)-S-oxide + Reduced thioredoxin | cytoplasm | - | g.1744.peg.138 | -

Genes: g.1744.peg.880, g.1744.peg.855, g.1744.peg.514, g.1744.peg.801, g.1744.peg.669, g.1744.peg.243, g.1744.peg.44, g.1744.peg.2333, g.1744.peg.3027, g.1744.peg.3673, g.1744.peg.138